Organism: Homo sapiens
Source: DisGeNet, disease

Members (18):
1. CALCA, CXCL1, CXCL2, EGF, FGF2, GC, HMOX1, ICAM1, IL6, LAMA3, LAMB3, LAMC2, LTF, LUM, MMP8, MPO, SPP1, TNF

Category: Injury wounds